bisphenol F
Caenorhabditis elegans, Comparative Toxicogenomics Database, MeSH C000611646

Bisphenol F affects the localization of protein:
- daf-16 (PMID 34474090)

Bisphenol F analog affects the localization of protein:
- daf-16 (PMID 34474090)

Effects on cell and tissue processes:
- bisphenol F results in decreased cellular respiration, in Embryo, Nonmammalian, Mitochondria (PMID 34474090)
- bisphenol F analog results in decreased determination of adult lifespan (PMID 34474090)
- bisphenol F results in decreased determination of adult lifespan (PMID 34474090)
- bisphenol F affects larval locomotory behavior, in Embryo, Nonmammalian (PMID 34474090)
- bisphenol F analog results in decreased mitochondrion organization, in Embryo, Nonmammalian, Mitochondria (PMID 34474090)
- bisphenol F results in decreased mitochondrion organization, in Embryo, Nonmammalian, Mitochondria (PMID 34474090)
- bisphenol F affects multicellular organism growth, in Embryo, Nonmammalian (PMID 34474090)
- bisphenol F analog results in increased negative regulation of brood size, in Embryo, Nonmammalian (PMID 34474090)
- bisphenol F results in increased negative regulation of brood size, in Embryo, Nonmammalian (PMID 34474090)
- bisphenol F analog results in decreased nematode larval development, in Embryo, Nonmammalian (PMID 34474090)
- bisphenol F results in decreased nematode larval development, in Embryo, Nonmammalian (PMID 34474090)
- bisphenol F affects post-embryonic body morphogenesis, in Vulva (PMID 34474090)
- bisphenol F affects regulation of mitochondrial membrane potential, in Embryo, Nonmammalian, Mitochondria (PMID 34474090)
- bisphenol F results in increased response to heat, in Embryo, Nonmammalian (PMID 34474090)
- [bisphenol F results in increased response to oxidative stress] which results in increased susceptibility to Hydrogen Peroxide, in Embryo, Nonmammalian (PMID 34474090)
